Possible Homo sapiens genes, matched automatically to the figure's text: TRIB1, COP1, TRIB2

Caption: Schematic diagram of the C/EBPα signaling pathway. TRIB1 binds to COP1 and enhances its ubiquitin ligase activity. COP1 and SCFSkp2 ubiquitinate and induce proteasomal degradation of FLT3-ITD. TRIB2 binds and promotes proteasome-dependent C/EBPα degradation.
Paper: Acute Myeloid Leukemia-Related Proteins Modified by Ubiquitin and Ubiquitin-like Proteins. Sang-Soo Park, et al. Int J Mol Sci. 2022 Jan;23(1):514. PMC8745615, F3
Pathway figure: Acute Myeloid Leukemia-Related Proteins Modified by Ubiquitin and Ubiquitin-like Proteins
